Canonical and non-canonical TGF-B signaling
Homo sapiens pathway, WikiPathways WP3874
Classified as: trabecular meshwork cell; Bone morphogenetic proteins signaling pathway; primary angle-closure glaucoma

This pathway is modeled after Figure 9 in the article "Gremlin utilizes canonical and non-canonical TGFB signaling to induce lysyl oxidase (LOX) genes in human trabecular meshwork cells". Gremlin is enables the TGF-B signaling pathways to oversee LOX and LOXL proteins and also demonstrates that the non-canonical JNK1/2 complex, canonical SMAD, and P38 signaling pathways are involved in this pathway. TGF-B signaling is possible through Gremlin's ability to bock the BMP signaling pathway which inhibits TGF-B receptors.

Proteins on this pathway have targeted assays available via the CPTAC Assay Portal

How the pathway is wired (the order is not curated; it follows the arrows of the diagram):
1. GREM1 -> TGFB1
2. TGFB1 binds TGFBR2:TGFBR1 complex
3. TGFBR2:TGFBR1 complex -> SMAD4:SMAD3 {P}:SMAD2 {P} complex
4. TGFBR2:TGFBR1 complex -> JNK2 (MAPK9) {P}:JNK1 (MAPK8) {P} complex
5. TGFBR2:TGFBR1 complex -> MAPK14 {P}
6. SMAD4:SMAD3 {P}:SMAD2 {P} complex -> (LOXL4, LOXL2, LOXL1, LOX)
7. (LOXL4, LOXL2, LOXL1, LOX) -> (LOXL4, LOXL2, LOX, LOXL1)
8. JNK2 (MAPK9) {P}:JNK1 (MAPK8) {P} complex -> (LOX, LOXL1)
9. (LOX, LOXL1) -> (LOX, LOXL1)
10. MAPK14 {P} -> (LOXL1, LOXL4)
11. (LOXL1, LOXL4) -> (LOXL1, LOXL4)
12. BMP1 -| TGFBR2
13. BMP1 binds BMPR2

Members (17): SMAD4, BMPR2, MAPK14, SMAD3, LOXL4, BMP1, LOXL2, LOXL1, GREM1, LOX, MAPK9, MAPK8, TGFBR2, SMAD2, TGFBR1, BMPR1A, TGFB1

Diagram labels: Trabecular meshwork cell; Nucleus
References:
- Sethi A et al. (2013) Gremlin utilizes canonical and non-canonical TGFβ signaling to induce lysyl oxidase (LOX) genes in human trabecular meshwork cells. Exp Eye Res. PMID 23748100